Organism: Clostridium novyi (strain NT)

Member: Cysteine-type anaerobic sulfatase-maturating enzyme, gene NT01CX_0295, UniProt A0Q2E1, EC 1.8.98.7
  L-cysteinyl-[sulfatase] + S-adenosyl-L-methionine + H2O = 3-oxo-L-alanyl-[sulfatase] + hydrogen sulfide + 5'-deoxyadenosine + L-methionine + 2 H(+) [RHEA:61592]
  Cofactors: [4Fe-4S] cluster
  Evidence for the pathway: by similarity

Pathway: sulfatase oxidation (protein modification) in Clostridium novyi (strain NT).
